Sarma2012 - Interaction topologies of MAPK cascade (M3_K1_USEQ_short_duration_signal) (BioModels MODEL1204280011)

Publication: PMID 22748295

Sarma2012 - Interaction topologies of MAPK cascade (M3_K1_USEQ_short_duration_signal)
The paper presents the various interaction topologies between the kinases and phosphatases of MAPK cascade. They are represented as M1, M2, M3 and M4. The kinases of the cascades are MKKK, MKK and MK, and Phos1, Phos2 and Phos3 are phosphatases of the system. All three kinases in a M1 type network have specific phosphatases Phos1, Phos2 and Phos3 for the dephosphorylation process. In a M2 type system, kinases MKKK and MKK are dephosphorylated by Phos1 and MK is dephosphorylated by Phos2. The architecture of system like M3 is such that MKKK gets dephosphorylated by Phos1, whereas Phos2 dephosphorylates both MKK and MK. Finally, the MAPK cascade exhibiting more complex design of interaction such as M4 is such that MKKK and MKK are dephosphorylated by Phos1 whereas MKK and MK are dephosphorylated by Phos2. In addition, as it is plausible that the kinases can sequester their respective phosphatases by binding to them, this is considered in the design of the systems (PSEQ-sequestrated system; USEQ-Unsequestrated system). The robustness of different interaction designs of the systems is checked, considering both MichaelisMenten type kinetics (K1) and elementary mass action kinetics (K2). In the living systems, the MAPK cascade transmit both short and long duration signals where short duration signals trigger proliferation and long duration signals trigger cell differentiation. These signal variants are considered to interpret the systems behaviour. It is also tested how the robustness and signal response behaviour of K2 models are affected when K2 assumes quasi steady state (QSS). The combinations of the above variants resulted in 40 models (MODEL1204280001-40). All these 40 models are available from BioModels Database .
Models that correspond to type M4 with mass-action kinetics K2, in four condition 1) USEQ [ MODEL1204280020 - M4_K2_USEQ], 2) PSEQ [ MODEL1204280024 - M4_K2_PSEQ], 3) QSS_USEQ [ MODEL1204280036 - M4_K2_QSS_USEQ] and 4) QSS_PSEQ [ MODEL1204280040 - M4_K2_QSS_PSEQ] are available from the curated branch. The remaining 36 models can be accessed from the non-curated branch.
This model [ MODEL1204280011 - M3_K1_USEQ_short_duration_signal] correspond to type M3 with MichaelisMenton type kinetics K1, in short_duration_signal and USEQ (Unsequestrated ) condition. This model can accessed from the non-curated branch of BioModels Database .
This model is described in the article:
Different designs of kinase-phosphatase interactions and phosphatase sequestration shapes the robustness and signal flow in the MAPK cascade.
Sarma U, Ghosh I.
BMC Syst Biol. 2012 Jul 2;6(1):82.
Abstract:
ABSTRACT:
BACKGROUND: The three layer mitogen activated protein kinase (MAPK) signaling cascade exhibits different designs of interactions between its kinases and phosphatases. While the sequential interactions between the three kinases of the cascade are tightly preserved, the phosphatases of the cascade, such as MKP3 and PP2A, exhibit relatively diverse interactions with their substrate kinases. Additionally, the kinases of the MAPK cascade can also sequester their phosphatases. Thus, each topologically distinct interaction design of kinases and phosphatases could exhibit unique signal processing characteristics, and the presence of phosphatase sequestration may lead to further fine tuning of the propagated signal. RESULTS:
We have built four models of the MAPK cascade, each model with identical kinase-kinase interactions but unique kinases-phosphatases interactions. Our simulations unravelled that MAPK cascade's robustness to external perturbations is a function of nature of interaction between its kinases and phosphatases. The cascade's output robustness was enhanced when phosphatases were sequestrated by their target kinases. We uncovered a novel implicit/hidden negative feedback loop from the phosphatase MKP3 to its upstream kinase Raf-1, in a cascade resembling the B cell MAPK cascade. Notably, strength of the feedback loop was reciprocal to the strength of phosphatases' sequestration and stronger sequestration abolished the feedback loop completely. An experimental method to verify the presence of the feedback loop is also proposed. We further showed, when the models were activated by transient signal, memory (total time taken by the cascade output to reach its unstimulated level after removal of signal) of a cascade was determined by the specific designs of interaction among its kinases and phosphatases. CONCLUSIONS:
Differences in interaction designs among the kinases and phosphatases can differentially shape the robustness and signal response behaviour of the MAPK cascade and phosphatase sequestration dramatically enhances the robustness to perturbations in each of the cascade. An implicit negative feedback loop was uncovered from our analysis and we found that strength of the negative feedback loop is reciprocally related to the strength of phosphatase sequestration. Duration of output phosphorylation in response to a transient signal was also found to be determined by the individual cascade's kinase-phosphatase interaction design.

Compartments: compartment (size 1)

Species
- MKKK: symbol species_1; initial 300
- MKKK_P: symbol species_2; initial 0
- MKK: symbol species_3; initial 1200
- MKK_P: symbol species_4; initial 0
- MKK_PP: symbol species_5; initial 0
- MK: symbol species_6; initial 1200
- MK_P: symbol species_7; initial 0
- MK_PP: symbol species_8; initial 0
- P1: symbol species_9; initial 100
- P2: symbol species_10; initial 200
- Sig: symbol species_11; initial 10

Reactions
1. 1: MKKK => MKKK_P
   modifiers: Sig (raises the rate), MKKK
   rate = compartment_1 * function_1(species_1, parameter_1, species_11, k1)
   with k1 = 0.2
2. 2: MKKK_P => MKKK
   modifiers: P1 (raises the rate), MKKK, MKKK_P
   rate = compartment_1 * function_2(species_2, parameter_2, k2, species_9, species_1, parameter_11)
   with k2 = 0.01
3. 3: MKK => MKK_P
   modifiers: MKKK_P (raises the rate), MKK_P, MKK
   rate = compartment_1 * function_3(k3, species_2, species_3, parameter_3, species_4, parameter_4)
   with k3 = 0.1
4. 4: MKK_P => MKK_PP
   modifiers: MKKK_P (raises the rate), MKK (lowers the rate), MKK_P
   rate = compartment_1 * function_4(k4, species_2, species_4, parameter_4, species_3, parameter_3)
   with k4 = 0.1
5. 5: MKK_PP => MKK_P
   modifiers: MKK_P, MK_P (lowers the rate), MK_PP (lowers the rate), MKK, MK, P2 (raises the rate), MKK_PP
   rate = compartment_1 * function_5(k5, species_5, parameter_5, species_4, species_7, species_8, species_3, species_6, species_10, parameter_6, parameter_12, parameter_10, parameter_9)
   with k5 = 0.1
6. 6: MKK_P => MKK
   modifiers: MKK_PP (lowers the rate), MK_P (lowers the rate), MK_PP (lowers the rate), MKK, MK, P2 (raises the rate), MKK_P
   rate = compartment_1 * function_6(k6, species_4, parameter_6, species_5, species_7, species_8, species_3, species_6, species_10, parameter_5, parameter_12, parameter_9, parameter_10)
   with k6 = 0.1
7. 7: MK => MK_P
   modifiers: MKK_PP (raises the rate), MK_P, MK
   rate = compartment_1 * function_7(k7, species_5, species_6, parameter_7, species_7, parameter_8)
   with k7 = 0.1
8. 8: MK_P => MK_PP
   modifiers: MKK_PP (raises the rate), MK (lowers the rate), MK_P
   rate = compartment_1 * function_8(k7, species_5, species_7, parameter_8, species_6, parameter_7)
   with k7 = 0.1
9. 9: MK_PP => MK_P
   modifiers: MKK_PP (lowers the rate), MKK_P (lowers the rate), MK_P, MKK, MK, P2 (raises the rate), MK_PP
   rate = compartment_1 * function_9(k9, species_8, parameter_9, species_5, species_4, species_7, species_3, species_6, species_10, parameter_5, parameter_6, parameter_12, parameter_10)
   with k9 = 0.1
10. 10: MK_P => MK
   modifiers: MKK_PP (lowers the rate), MKK_P (lowers the rate), MK_PP (lowers the rate), MK, P2 (raises the rate), MK_P
   rate = compartment_1 * function_10(k10, species_7, parameter_10, species_5, species_4, species_8, species_6, species_10, species_10, parameter_5, parameter_6, parameter_12, parameter_9)
   with k10 = 0.1

Functions
- function_10(k10, MK_P, K10, MKK_PP, MKK_P, MK_PP, MKK, MK, P2, K5, K6, Kse2, K9) = k10 * P2 * MK_P / K10 / (1 + MKK_PP / K5 + MKK_P / K6 + MKK / Kse2 + MK / Kse2 + MK_P / K10 + MK_PP / K9)
- function_1(MKKK, K1, Sig, k1) = Sig * k1 * MKKK / (K1 + MKKK)
- function_2(MKKK_P, K2, k2, P1, MKKK, Kse1) = k2 * P1 * MKKK_P / K2 / (1 + MKKK_P / K2 + MKKK / Kse1)
- function_3(k3, MKKK_P, MKK, K3, MKK_P, K4) = k3 * MKKK_P * MKK / K3 / (1 + MKK / K3 + MKK_P / K4)
- function_4(k4, MKKK_P, MKK_P, K4, MKK, K3) = k4 * MKKK_P * MKK_P / K4 / (1 + MKK / K3 + MKK_P / K4)
- function_5(k5, MKK_PP, K5, MKK_P, MK_P, MK_PP, MKK, MK, P2, K6, Kse2, K10, K9) = k5 * P2 * MKK_PP / K5 / (1 + MKK_PP / K5 + MKK_P / K6 + MKK / Kse2 + MK / Kse2 + MK_P / K10 + MK_PP / K9)
- function_6(k6, MKK_P, K6, MKK_PP, MK_P, MK_PP, MKK, MK, P2, K5, Kse2, K9, K10) = k6 * P2 * MKK_P / K6 / (1 + MKK_PP / K5 + MKK_P / K6 + MKK / Kse2 + MK / Kse2 + MK_P / K9 + MK_PP / K10)
- function_7(k7, MKK_PP, MK, K7, MK_P, K8) = k7 * MKK_PP * MK / K7 / (1 + MK / K7 + MK_P / K8)
- function_8(k7, MKK_PP, MK_P, K8, MK, K7) = k7 * MKK_PP * MK_P / K8 / (1 + MK / K7 + MK_P / K8)
- function_9(k9, MK_PP, K9, MKK_PP, MKK_P, MK_P, MKK, MK, P2, K5, K6, Kse2, K10) = k9 * P2 * MK_PP / K9 / (1 + MKK_PP / K5 + MKK_P / K6 + MKK / Kse2 + MK / Kse2 + MK_P / K10 + MK_PP / K9)

Parameters
parameter_1 (K1) = 30; parameter_2 (K2) = 30; parameter_3 (K3) = 30; parameter_4 (K4) = 30; parameter_5 (K5) = 30; parameter_6 (K6) = 30; parameter_7 (K7) = 30; parameter_8 (K8) = 30; parameter_9 (K9) = 30; parameter_10 (K10) = 30; parameter_11 (Kse1) = 3e+51; parameter_12 (Kse2) = 3e+51

Events
- event_1: when time > 600, set species_11 = 0